Bromobenzene-3,4-oxide (cpd10536) in ModelSEED biochemistry

formula C6H5BrO, charge 0, mass 173.0; SMILES BrC1=CC2OC2C=C1; InChIKey FVTNDWDQRAAPCD-UHFFFAOYSA-N

Synonyms: Bromobenzene-3,4-epoxide

KEGG C14839

Formed in:
- NADPH + O2 + H+ + Bromobenzene => H2O + NADP + Bromobenzene-3,4-oxide (rxn04869, EC 1.14.14.1)
- 4-Bromophenol => Bromobenzene-3,4-oxide (rxn04876)
Consumed in:
- GSH + Bromobenzene-3,4-oxide <=> 3,4-Dihydro-3-hydroxy-4-S-glutathionyl bromobenzene (rxn04872, EC 2.5.1.18)
- H2O + Bromobenzene-3,4-oxide <=> Bromobenzene-3,4-dihydrodiol (rxn04874, EC 3.3.2.9)